NmlR regulon
Streptococcus gallolyticus UCN34, RegPrecise 3

Biological process: Carbonyl stress response
Effector: Methylglyoxal; Formaldehyde; Nitric oxide
Regulator family: MerR
Regulator locus tag: GALLO_0910
Regulog: NmlR - Streptococcaceae
Regulator type: Transcription factor
Regulation mode: activator
Size: 4 genes in 2 operons
Method: comparative genomics reconstruction; positions are relative to the first gene's start codon

Regulated operons:
Operon nmlR-adhY
  Site: GCTTGACTTGGAGTTAGCT at -61 (score 6.3)
  nmlR (GALLO_0910): Carbonyl stress response transcriptional regulator, MerR family
  adhY (GALLO_0911): Predicted aldo/keto reductase
Operon adhC-adhY
  Site: ACTTGACTTGGAGTTAACT at -73 (score 7.1)
  adhC (GALLO_1312): Alcohol dehydrogenase, zinc-containing (EC 1.1.1.1)
  adhY (GALLO_1311): Predicted aldo/keto reductase
